Beta oxidation of di-unsaturated fatty acids (n-6) (peroxisomal) in Haemonchus contortus
Subsystem of Haecon_GEMv05, a genome-scale metabolic model of Haemonchus contortus. It holds 14 reactions and 4 genes.

1. MAR03305, EC 2.3.1.16
   3-oxolinoleoyl-CoA + CoA => acetyl-CoA + cis,cis-palmito-7,10-dienoyl-CoA  (peroxisome)
   Genes: V3C99_015297
   Evidence: PMID 10407780, 9920399, 7923814, 9568246

2. MAR02808, EC 1.3.99.13, 1.3.3.6
   cis,cis-palmito-7,10-dienoyl-CoA + FAD <=> FADH2 + trans,cis,cis-2,7,10-hexadecatrienoyl-CoA  (peroxisome)
   Genes: V3C99_004769
   Evidence: PMID 10407780, 11356167, 8973539

3. MAR03307, EC 4.2.1.17
   H2O + trans,cis,cis-2,7,10-hexadecatrienoyl-CoA => (3S)-3-hydroxy-cis,cis-palmito-7,10-dienoyl-CoA  (peroxisome)
   Genes: V3C99_005832 and V3C99_013502
   Evidence: PMID 9920399, 9568246, 7923814, 10407780, 7775433

4. MAR03310, EC 2.3.1.16
   3-oxo-cis,cis-7,10-hexadecadienoyl-CoA + CoA => acetyl-CoA + cis,cis-myristo-5,8-dienoyl-CoA  (peroxisome)
   Genes: V3C99_015297
   Evidence: PMID 10407780, 9568246, 7923814, 9920399, 7775433

5. MAR02810, EC 1.3.99.13, 1.3.3.6
   cis,cis-myristo-5,8-dienoyl-CoA + FAD <=> FADH2 + trans-2-cis,cis-5,8-tetradecatrienoyl-CoA  (peroxisome)
   Genes: V3C99_004769
   Evidence: PMID 10407780, 11356167, 8973539

6. MAR03312, EC 4.2.1.17
   H2O + trans-2-cis,cis-5,8-tetradecatrienoyl-CoA => 3(S)-hydroxy-(5Z,8Z)-tetradecadienoyl-CoA  (peroxisome)
   Genes: V3C99_005832 and V3C99_013502
   Evidence: PMID 9920399, 10407780, 7923814, 9568246

7. MAR03315, EC 2.3.1.16
   3-oxo-cis,cis-5,8-tetradecadienoyl-CoA + CoA => acetyl-CoA + cis,cis-3,6-dodecadienoyl-CoA  (peroxisome)
   Genes: V3C99_015297
   Evidence: PMID 10407780, 9920399, 7923814, 9568246

8. cis,cis-3,6-Dodecadienoyl-CoA delta3-cis-delta2-trans-isomerase, EC 5.3.3.8
   cis,cis-3,6-dodecadienoyl-CoA => trans,cis-lauro-2,6-dienoyl-CoA  (peroxisome)
   Genes: V3C99_005832 and V3C99_013502
   Evidence: PMID 10407780

9. MAR03317, EC 4.2.1.17
   H2O + trans,cis-lauro-2,6-dienoyl-CoA => (3S)-3-hydroxydodec-cis-6-enoyl-CoA  (peroxisome)
   Genes: V3C99_005832 and V3C99_013502
   Evidence: PMID 9920399, 10407780, 7923814, 9568246

10. MAR03320, EC 2.3.1.16
   3-oxolaur-6-cis-enoyl-CoA + CoA => 4-cis-decenoyl-CoA + acetyl-CoA  (peroxisome)
   Genes: V3C99_015297
   Evidence: PMID 7923814, 9920399, 10407780, 9568246

11. MAR03321, EC 1.3.3.6
   4-cis-decenoyl-CoA => 2-trans-4-cis-decadienoyl-CoA + 2 H+  (peroxisome)
   Genes: V3C99_004769
   Evidence: PMID 8973539, 10407780, 11356167

12. MAR03323, EC 5.3.3.8
   (2E)-decenoyl-CoA <=> trans-3-decenoyl-CoA  (peroxisome)
   Genes: V3C99_005832 and V3C99_013502

13. MAR02804, EC 1.3.99.13, 1.3.3.6
   FAD + linoleoyl-CoA <=> FADH2 + trans,cis,cis-2,9,12-octadecatrienoyl-CoA  (peroxisome)
   Genes: V3C99_004769
   Evidence: PMID 10407780, 11356167, 8973539

14. MAR03302, EC 4.2.1.17
   H2O + trans,cis,cis-2,9,12-octadecatrienoyl-CoA => (3S)-3-hydroxylinoleoyl-CoA  (peroxisome)
   Genes: V3C99_005832 and V3C99_013502
   Evidence: PMID 9920399, 10407780, 7923814, 9568246

Genes: V3C99_005832, V3C99_013502, V3C99_015297, V3C99_004769